NrtR regulon
Bifidobacterium longum NCC2705, RegPrecise 3

Biological process: NAD biosynthesis
Effector: Adenosine diphosphate ribose
Regulator family: NrtR
Regulator locus tag: BL1373
Regulog: NrtR - Bifidobacteriaceae
Regulator type: Transcription factor
Size: 6 genes in 1 operons
Method: comparative genomics reconstruction; positions are relative to the first gene's start codon

Regulated operons:
Operon nrtR-nadA-nadB-nadC-sufS-niaP
  Site: TTATGGTCATTGTGACTATAA at -75 (score 6.4)
  nrtR (BL1373): Nudix-related transcriptional regulator NrtR
  nadA (BL1374): Quinolinate synthetase (EC 4.1.99.-)
  nadB (BL1375): L-aspartate oxidase (EC 1.4.3.16)
  nadC (BL1376): Quinolinate phosphoribosyltransferase [decarboxylating] (EC 2.4.2.19)
  sufS (BL1377): Cysteine desulfurase (EC 2.8.1.7)
  niaP (BL1378): Niacin transporter NiaP
